RHEA:84411: (3S)-hydroxy-(7Z,10Z)-hexadecadienoyl-CoA + NAD(+) = 3-oxo-(7Z,10Z)-hexadecadienoyl-CoA + NADH + H(+)

Left side:
- (3S)-hydroxy-(7Z,10Z)-hexadecadienoyl-CoA [(3S,7Z,10Z)-3-hydroxyhexadecadienoyl-CoA(4−)]: CHEBI:233826; formula C37H58N7O18P3S, charge -4; SMILES CCCCC/C=C\C/C=C\CCC[C@H](O)CC(=O)SCCNC(=O)CCNC(=O)[C@H](O)C(C)(C)COP(=O)([O-])OP(=O)([O-])OC[C@H]1O[C@@H](n2cnc3c(N)ncnc32)[C@H](O)[C@@H]1OP(=O)([O-])[O-]
- NAD(+) [NAD(1−)]: CHEBI:57540; formula C21H26N7O14P2, charge -1; SMILES NC(=O)c1ccc[n+]([C@@H]2O[C@H](COP(=O)([O-])OP(=O)([O-])OC[C@H]3O[C@@H](n4cnc5c(N)ncnc54)[C@H](O)[C@@H]3O)[C@@H](O)[C@H]2O)c1
Right side:
- 3-oxo-(7Z,10Z)-hexadecadienoyl-CoA [3-oxo-(7Z,10Z)-hexadecadienoyl-CoA(4−)]: CHEBI:233788; formula C37H56N7O18P3S, charge -4; SMILES CCCCC/C=C\C/C=C\CCCC(=O)CC(=O)SCCNC(=O)CCNC(=O)[C@H](O)C(C)(C)COP(=O)([O-])OP(=O)([O-])OC[C@H]1O[C@@H](n2cnc3c(N)ncnc32)[C@H](O)[C@@H]1OP(=O)([O-])[O-]
- NADH [NADH(2−)]: CHEBI:57945; formula C21H27N7O14P2, charge -2; SMILES NC(=O)C1=CN([C@@H]2O[C@H](COP(=O)([O-])OP(=O)([O-])OC[C@H]3O[C@@H](n4cnc5c(N)ncnc54)[C@H](O)[C@@H]3O)[C@@H](O)[C@H]2O)C=CC1
- H(+) [hydron]: CHEBI:15378; formula H, charge 1; SMILES [H+]
Reaction SMILES (left to right): CCCCC/C=C\C/C=C\CCC[C@H](O)CC(=O)SCCNC(=O)CCNC(=O)[C@H](O)C(C)(C)COP(=O)([O-])OP(=O)([O-])OC[C@H]1O[C@@H](N2C=NC3=C2N=CN=C3N)[C@H](O)[C@@H]1OP(=O)([O-])[O-].NC(=O)C1=CC=C[N+]([C@@H]2O[C@H](COP(=O)([O-])OP(=O)([O-])OC[C@H]3O[C@@H](N4C=NC5=C4N=CN=C5N)[C@H](O)[C@@H]3O)[C@@H](O)[C@H]2O)=C1>>CCCCC/C=C\C/C=C\CCCC(=O)CC(=O)SCCNC(=O)CCNC(=O)[C@H](O)C(C)(C)COP(=O)([O-])OP(=O)([O-])OC[C@H]1O[C@@H](N2C=NC3=C2N=CN=C3N)[C@H](O)[C@@H]1OP(=O)([O-])[O-].NC(=O)C1=CN([C@@H]2O[C@H](COP(=O)([O-])OP(=O)([O-])OC[C@H]3O[C@@H](N4C=NC5=C4N=CN=C5N)[C@H](O)[C@@H]3O)[C@@H](O)[C@H]2O)C=CC1.[H+]
Status: preliminary, chemically balanced.
Gene Ontology function: GO:0016509 long-chain (3S)-3-hydroxyacyl-CoA dehydrogenase (NAD+) activity
Comment: Inferred from experimental evidence in parent RHEA:52656.
Specific form of: a long-chain (3S)-3-hydroxy fatty acyl-CoA + NAD(+) = a long-chain 3-oxo-fatty acyl-CoA + NADH + H(+) (RHEA:52656)

Enzymes curated in Swiss-Prot (4 proteins, 4 organisms):
- Homo sapiens (Human): HADHA, Trifunctional enzyme subunit alpha, mitochondrial (P40939; physiological direction left-to-right; curator inference; PMID:1550553, PMID:38372965, PMID:8163672, PMID:8651282)
- Mus musculus (Mouse): Hadha, Trifunctional enzyme subunit alpha, mitochondrial (Q8BMS1; physiological direction left-to-right; by similarity)
- Rattus norvegicus (Rat): Hadha, Trifunctional enzyme subunit alpha, mitochondrial (Q64428; physiological direction left-to-right; by similarity)
- Sus scrofa (Pig): HADHA, Trifunctional enzyme subunit alpha, mitochondrial (Q29554; physiological direction left-to-right; by similarity)

Literature: PMID:26474213
